IFIT1: innate immunity interactions
Curated in InnateDB. Organism: Homo sapiens.

- IRF3 physically associates with IFIT1 promoter (physical association; IFIT1 DNA). chromatin immunoprecipitation assay, epithelial cell of lung, lung adenocarcinoma cell line, PMID 23596302